A drug

Properties:
  Formula: C24H26N2O6
  Exact mass: 438.1791
  Mol weight: 438.47

Efficacy:
  Anti-inflammatory

Interactions:
  DDI search

Class:
  Anti-inflammatory
  DG01504  Nonsteroidal anti-inflammatory drug (NSAID)
  DG01947  Anti-inflammatory drug, pyrazolone
  DG01949  Anti-inflammatory drug, phenylbutazone

This drug is Suxibuzone (JAN/INN).
KEGG drug D01289

Classification:
  Anatomical Therapeutic Chemical (ATC) classification > M MUSCULO-SKELETAL SYSTEM > M02 TOPICAL PRODUCTS FOR JOINT AND MUSCULAR PAIN > M02A TOPICAL PRODUCTS FOR JOINT AND MUSCULAR PAIN > M02AA Antiinflammatory preparations, non-steroids for topical use > M02AA22 Suxibuzone
  Drug groups > Anti-inflammatory > DG01504  Nonsteroidal anti-inflammatory drug (NSAID) > DG01947  Anti-inflammatory drug, pyrazolone > DG01949  Anti-inflammatory drug, phenylbutazone

Comment:
  Pyrazolone derivative, Phenylbutazone type
  ATC code: M02AA22

Cross-references:
  CAS: 27470-51-5
  PubChem: 7848352
  ChEBI: 32173
  LigandBox: D01289
  NIKKAJI: J10.731J
